Complex: Interferon alpha receptor-ligand complex, IFNA8 variant
Organism: Homo sapiens
Complex Portal accession: CPX-6001
Also called: Type I IFN receptor-ligand complex; Interferon alpha beta receptor-ligand complex; IFNAR complex; Type I interferon receptor-ligand complex
Assembly: Heterotrimer

Receptor-ligand complex whose formation is triggered in response to viruses, bacteria or microbial nucleic acids to engage downstream signalling pathways that activate innate and adaptive immune responses. Following complex assembly TYK2 (P29597) and/or members of the JAK family of tyrosine-protein kinases are activated by reciprocal transphosphorylation. Subsequently, they phosphorylate several tyrosine residues in the membrane-distal, intracellular domains of IFNAR1 and IFNAR2, which, in turn, recruit further effector proteins that propagate downstream signalling.

Properties: There are three different types of IFNs (I-III), and the type I IFNs are the largest family. It can be divided into five classes (IFN-alpha, beta, epsilon, kappa and omega), of which IFN-alpha can be further divided into 12 subtypes (IFNA1,2,4,5,6,7,8,10,14,16,17,21). IFNAR1 and IFNAR2 are present as monomers at the plasma membrane of unstimulated cells. Upon stimulus induction (e.g. viral infection), type I IFNs bind IFNAR1 and IFNAR2 triggering the formation of an active signalling complex.

Gene Ontology: type I interferon signaling pathway (GO:0060337); type I interferon receptor activity (GO:0004905); cellular response to virus (GO:0098586); protein tyrosine kinase activity (GO:0004713)

Components:
- IFNAR1 (Interferon alpha/beta receptor 1, UniProt P17181), 1 copy
- IFNA8 (Interferon alpha-8, UniProt P32881), 1 copy
- IFNAR2 (Interferon alpha/beta receptor 2, UniProt P48551), 1 copy

Evidence: biological system reconstruction evidence based on paralogy evidence used in manual assertion (ECO:0005546)
References: PMID 30936491, PMID 23046138